HTR1F (5-hydroxytryptamine (serotonin) receptor 1F)
Signalling relations curated in SPIKE. Organism: Homo sapiens.

- Member of: Rhodopsin-alpha (family)